DJ 7141
Rattus norvegicus, Comparative Toxicogenomics Database, MeSH C049769

Effects on cell and tissue processes:
- DJ 7141 inhibits the reaction [Norepinephrine results in increased vasoconstriction], in Carotid Arteries (PMID 1974660)
